Caption: Proposed SXT resistance mechanism in Chinese B. melitensis isolates. Yellow arrows depict general pathways, red arrows indicate pathways with increased expression, and black arrows indicate pathways with decreased expression. Metabolic pathways in the reference strain (yellow box) and Chinese isolates (blue box) upon SXT exposure are highlighted. The blue box denotes the GH25 gene mutation and subsequent decreased expression, significantly impacting resistance mechanisms
Paper: Novel metabolic adaptation driven by glycoside hydrolase family 25 protein contributes to increasing trimethoprim-sulfamethoxazole resistance in clinical human Brucella melitensis isolates in China. Xiaowen Yang, et al. Antimicrob Agents Chemother. 2026 Mar;70(3). PMC12959145, F7
Pathway figure: Proposed SXT resistance mechanism in Chinese B
